Organism: Methanosarcina barkeri (strain Fusaro / DSM 804)

Member: 7-cyano-7-deazaguanine synthase, gene queC (Mbar_A0137), UniProt Q46G70, EC 6.3.4.20
  7-carboxy-7-carbaguanine + NH4(+) + 2 ATP => 7-cyano-7-carbaguanine + 2 AMP + 2 diphosphate + 2 H(+) [RHEA:27982]
  7-carboxy-7-carbaguanine + ATP + H(+) => 7-carboxyadenylyl-7-carbaguanine + diphosphate [RHEA:85175]
  7-carboxyadenylyl-7-carbaguanine + NH4(+) => 7-amido-7-carbaguanine + AMP + 2 H(+) [RHEA:85179]
  7-amido-7-carbaguanine + ATP => 7-iminomethyladenylyl-7-carbaguanine + diphosphate [RHEA:85183]
  7-iminomethyladenylyl-7-carbaguanine => 7-cyano-7-carbaguanine + AMP + H(+) [RHEA:85187]
  Cofactors: Zn(2+)
  Function: Catalyzes the ATP-dependent conversion of 7-carboxy-7-deazaguanine (CDG) to 7-cyano-7-deazaguanine (preQ(0)).
  Evidence for the pathway: by sequence model

Pathway: 7-cyano-7-deazaguanine biosynthesis (purine metabolism) in Methanosarcina barkeri (strain Fusaro / DSM 804).
